Class: nuclear hormone receptor

Ligands:
1. HNF4α inhibitor (agonist; pEC50 7.8; human; PMID 40336482)

Target: Hepatocyte nuclear factor-4-γ
Family: 2A. Hepatocyte nuclear factor-4 receptors
Genes: human HNF4G; mouse Hnf4g; rat Hnf4g